Organism: Pseudomonas aeruginosa PAO1
Source: PAMDB

## Proteins
Phosphatidate cytidylyltransferase (cdsA, PA3651); probable phosphatidate cytidylyltransferase (PA2536); Glycerol-3-phosphate dehydrogenase [NAD(P)+] (gpsA, PA1614); Lipopolysaccharide export system protein lptA (lptA, PA0005); Glycerol-3-phosphate acyltransferase (plsB, PA3673); Phosphate acyltransferase (plsX, PA2969); conserved hypothetical protein (PA0581); CDP-diacylglycerol--glycerol-3-phosphate 3-phosphatidyltransferase (pgsA, PA2584); Phosphatidylglycerophosphatase A (pgpA, PA4050)

## Metabolites
H2O; phosphate; CMP; sn-glycerol+3-phosphate; dihydroxyacetone+phosphate; H+; CTP; diphosphate

Pathway: phosphatidylglycerol biosynthesis I (plastidic) (PWY4FS-7)